Pathway figure: Core regulatory motif responsible for flowering activation by vernalization in (A) Arabidopsis and (B) legumes
Paper: Modeling the Flowering Activation Motif during Vernalization in Legumes: A Case Study of M. trancatula. Maria A. Duk, et al. Life (Basel). 2024 Jan;14(1). PMC10817331, F1
Possible Homo sapiens genes, matched automatically to the figure's text: CLOCK, GAST, GALNS, PAGR1, APEX1, FOS, FOSB, JUN, JUNB, JUND, FOSL1, FOSL2, PIM1, PIM2, PIM3

Caption: A core regulatory motif responsible for flowering activation by vernalization in (A) Arabidopsis and (B) legumes. (A) In Arabidopsis, the FT and SOC1 genes integrate regulatory inputs from multiple signaling pathways. In the non-inductive conditions, these integrators are repressed by the FLC gene. Cold treatment leads to FLC repression and activation of FT and SOC1, which in turn activate the meristem identity genes, including AP1 (PIM). This turns on floral transition. FT activates meristem identity genes both directly and via SOC1. The scheme is based on the pathway overview from the Flor-ID database (http://www.phytosystems.ulg.ac.be/florid/, accessed on 4 December 2023) and a previously published summary on mechanisms of floral transition in Arabidopsis [19,20]. Arrows and T-bars show positive and negative regulatory interactions, respectively. Dashed lines correspond to indirect/putative mechanisms. GAs, Gibberellins; CKs, cytokinins. (B) In legumes, the mechanisms of vernalization-induced flowering have not yet been sufficiently studied. Each legume species has several FT genes, but often only one FT gene is involved in the vernalization response. Upon cold treatment, the FT gene activates SOC1 genes, which are present in two or three copies of the legume genomes. It is largely unknown whether the vernalization signal transduction from FT to the AP1 (PIM) is direct or indirect and whether the legume SOC1 genes perceive any vernalization signal directly. The blue snowflakes and arrows denote the vernalization signaling pathway, whose components are well characterized in Arabidopsis but remain unknown in legumes
